lpxB, tetraacyldisaccharide-1-P synthase (Escherichia coli K-12)
============================================================

Lipid-related gene in the LIPID MAPS Proteome Database (LMP007693). Gene ID 944838. UniProt P10441.

Synonyms: ECK0181; JW0177; pgsB
Summary: The lpxB1 mutation is E326K, the result of a change in codon 326 from GAA to AAA (C.R.H. [More information is available at EcoGene: EG10546]. Lipid A disaccharide synthase (LpxB) catalyzes the fifth step in lipid A biosynthesis. [More information is available at EcoCyc: EG10546].
Catalytic Activity: UDP-2,3-bis(3-hydroxytetradecanoyl)glucosamine + 2,3-bis(3-hydroxytetradecanoyl)-beta-D-glucosaminyl 1-phosphate = UDP + 2,3-bis(3-hydroxytetradecanoyl)-D-glucosaminyl-1,6-beta-D- 2,3-bis(3-hydroxytetradecanoyl)-beta-D-glucosaminyl 1-phosphate.
Function: Condensation of UDP-2,3-diacylglucosamine and 2,3- diacylglucosamine-1-phosphate to form lipid A disaccharide, a precursor of lipid A, a phosphorylated glycolipid that anchors the lipopolysaccharide to the outer membrane of the cell.
Pathway: Glycolipid biosynthesis; lipid IV(A) biosynthesis; lipid IV(A) from (3R)-3-hydroxytetradecanoyl-[acyl-carrier-protein] and UDP-N-acetyl-alpha-D-glucosamine: step 5/6.
Similarity: Belongs to the LpxB family. {ECO:0000305}.
KEGG pathways: Lipopolysaccharide biosynthesis; Lipopolysaccharide biosynthesis, KDO2-lipid A; Metabolic pathways
BioCyc pathways: lipid IVA biosynthesis; superpathway of (KDO)2-lipid A biosynthesis; superpathway of lipopolysaccharide biosynthesis
GO function: lipid-A-disaccharide synthase activity (IDA); phospholipid binding (IDA)
GO process: lipid A biosynthetic process (IMP)
GO component: cytoplasm (IDA); cytosol (IDA); extrinsic component of plasma membrane (IDA)
Domains: Glycosyl transferase, family 19